Organism: Homo sapiens

Ligands in cell-cell communication lists:
1. Adenosine triphosphate: listed by MetaLinksDB; metabolite inhibition; score 941

Receptor: SCNN1B
Protein name: Epithelial sodium channel subunit beta